MNXR133979: reaction in the MetaNetX namespace

Reaction: succinyl-CoA + D-asparagine = N-Succinyl-D-asparagine + CoA
Not balanced or not checked.
Compounds:
- succinyl-CoA (MNXM1104774; chebi:57292), C25H35N7O19P3S, charge -5, SMILES CC(C)(COP(=O)([O-])OP(=O)([O-])OC[C@H]1O[C@@H](N2C=NC3=C2N=CN=C3N)[C@H](O)[C@@H]1OP(=O)([O-])[O-])[C@@H](O)C(=O)NCCC(=O)NCCSC(=O)CCC(=O)[O-]
- D-asparagine (MNXM7235; chebi:74337), C4H8N2O3, charge 0, SMILES NC(=O)C[C@@H]([NH3+])C(=O)[O-]
- N-Succinyl-D-asparagine (MNXM164963; sabiorkM:24605)
- CoA (MNXM727276; chebi:57287), C21H32N7O16P3S, charge -4, SMILES CC(C)(COP(=O)([O-])OP(=O)([O-])OC[C@H]1O[C@@H](N2C=NC3=C2N=CN=C3N)[C@H](O)[C@@H]1OP(=O)([O-])[O-])[C@@H](O)C(=O)NCCC(=O)NCCS
EC numbers: 2.3.1

The same reaction in each source database:
- SABIO-RK 9767: Succinyl-CoA + D-Asparagine = Coenzyme A + N-Succinyl-D-asparagine
